Compound: Lotisoflavan
KEGG compound C10495

Properties:
  Formula: C17H18O5
  Exact mass: 302.1154
  Mol weight: 302.32

Classification:
  Lipids > PK  Polyketides > PK12 Flavonoids > PK1208 Isoflavans
  Phytochemical compounds > Flavonoids > Isoflavonoids > Isoflavanes

Cross-references:
  CAS: 77370-02-6
  PubChem: 12678
  LIPIDMAPS: LMPK12080048
  KNApSAcK: C00002544
  NIKKAJI: J2.773.266F
